Elimination of pyruvate kinase as an acetate reduction strategy
Pyruvate Kinase-Deficient Escherichia coli Exhibits Increased Plasmid Copy Number and Cyclic AMP Levels . Drew S. Cunningham, et al. J Bacteriol. 2009 May;191(9):3041-3049. PMC2681811, F1

Elimination of pyruvate kinase as an acetate reduction strategy. Increased PEP leads to (i) feedback inhibition of Pfk and elevated HMP pathway flux and/or (ii) increased flux through the anaplerotic phosphoenolpyruvate carboxylase (Ppc). Dotted and fat arrows depict lessened and increased fluxes, respectively, relative to the wild type. Key precursors for plasmid DNA synthesis (boxed) are also shown. Additional abbreviations: 3PG, 3-phosphoglycerate; αKG, α-ketoglutarate; AcCoA, acetyl coenzyme A; F6P, fructose-6-phosphate; G6P, glucose-6-phosphate; MAL, malate; OAA, oxaloacetate; Pgi, phosphoglucose isomerase; PTS, phosphotransferase system; PykA, AMP-activated pyruvate kinase; PykF, FBP-activated pyruvate kinase; PYR, pyruvate; R5P, ribose-5-phosphate; Zwf, glucose-6-phosphate dehydrogenase.
